mmu-miR-15a-5p
Mus musculus, miRTarBase

Content: experimentally tested microRNA to target interactions; genes are those of the organism named

Repressed targets with strong evidence (10):
- Bcl2 (B cell leukemia/lymphoma 2): qRT-PCR, Western blot, Northern blot, Luciferase reporter assay; Luciferase reporter assay, qRT-PCR, Western blot, Reporter assay;Western blot;qRT-PCR (site GAAUAAGAAACCCUGUGCUGCUA, GAAUAAGAAACCCUGUGGCCCUA); PMID 18931683, 20445066
- Cadm1 (cell adhesion molecule 1): Luciferase reporter assay, Reporter assay;Other; Luciferase reporter assay, Reporter assay;Other, Sequencing; PMID 18362358, 19536157
- Ccnd1 (cyclin D1): qRT-PCR, Western blot, Northern blot, Luciferase reporter assay (site TCTCTTTCACATTGTTTGCTGCTATTGGAGGATCAGTTT, CTCCATTTTCTTATTGCGCTGCTACCGTTGACTTCCAGG); Luciferase reporter assay; qRT-PCR, Western blot, Northern blot, Luciferase reporter assay, Sequencing, Other; PMID 18931683, 19723889, 19536157
- Ccnt2 (cyclin T2): Luciferase reporter assay (site TCCCTCATTGTAAGTGCTGCTT, TCGCTCAATGTAAGT); Luciferase reporter assay, Sequencing; PMID 21740905, 19536157
- Cd40 (CD40 antigen): Microarray, qRT-PCR, Western blot; PMID 24792245
- Cul3 (cullin 3): Luciferase reporter assay, Microarray, qRT-PCR (site GGGAAAATGTGAATGTGCTGCGT); PMID 31658856
- Eln (elastin): Luciferase reporter assay, Microarray, Western blot; PMID 21305018
- Fgf2 (fibroblast growth factor 2): Microarray, qRT-PCR, Western blot; PMID 24792245
- Vegfa (vascular endothelial growth factor A): Microarray, qRT-PCR, Western blot; PMID 24792245
- Wnt3a (WNT family member 3A): qRT-PCR, Western blot, Northern blot, Luciferase reporter assay (site ATCAACCCCCCGACTGTGCTGCTCGCGAAGGTCCCACAG, TTAATGTTATATCTGATGCTGCTATATCCACTGTCCAAC); PMID 18931683

Tested and not found to be a functional target (1):
- Bcl2l1 (BCL2-like 1): Western blot; PMID 20445066

Weak evidence from HITS-CLIP, PMID 19536157 (2):
- Bicd1 (BICD cargo adaptor 1)
- Irgq (immunity-related GTPase family, Q)

Weak evidence from HITS-CLIP, PMID 21258322 (15):
Armcx6, Bcl11b, Bri3bp, Dhdh, Fbxo21, Fgd4, Idua, Klc1, Lpcat2b, Mapkap1, Nucleolin, Pacsin2, Tacc1, Tifab, Trim2

Weak evidence from HITS-CLIP, PMID 23597149 (6):
Spsb4, Sorcs2, Itgav, Pomk, Angel1, Ddx19b

Weak evidence from HITS-CLIP, PMID 25083871 (3):
Erlin2 Creb5 Rnf168
